Target: PF4V1
Organism: Homo sapiens
Identifier: P10720
Protein name: Platelet factor 4 variant

Regulation collected from pathway and interaction resources:
- AR (Androgen receptor) regulates transcription of PF4V1 [HTRIdb; PMID 20610535]
- RUNX1 (Runt-related transcription factor 1) induces transcription of PF4V1 [CytReg, Pavlidis2021; PMID 21129147]

Intercellular roles and location: extracellular, intracellular, ligand, secreted